O-1602 compound
Homo sapiens, Comparative Toxicogenomics Database, MeSH C568537

O-1602 compound results in increased activity of protein:
- GPR55 (PMID 17704827)
